# The Urea Transporter (UT) Family (TC 1.A.28)

Transporter Classification Database family. Class 1: Channels/Pores; subclass 1.A: α-Type Channels. Superfamily: Urea Transporter/Na+ Exporter (UT/RnfD/NqrB) Superfamily.

Members of the UT family (the Kidd Blood Group antigen family [Book: Kidd Blood Group System by Maheshwari et al., 2025), (PMID 40198053)] are found in vertebrate animals and bacteria but not in other eukaryotes or in archaea (Minocha et al., 2003). In a single species (i.e., rat or human) there are at least seven isoforms. These isoforms, are splice variants of two adjacent genes in humans and mice: Slc14a2 encodes the type UT-A variants, while Slc14a1 encodes the UT-B variants. UT-A1-4 are expressed mainly in the renal tubules while UT-A5 is expressed only in the testis. UT-B1 is expressed in red blood cells, in endothelial cells of the descending vasa recta irrigating renal medulla and in other tissues (Minocha et al., 2003). The physiology of UT family members is described by Sands (2003). UTs are targets of small molecule diuretics (Esteva-Font et al. 2015). A phenylphthalazine compound, PU1424, is a potent UT-B inhibitor, inhibiting human and mouse UT-B-mediated urea transport with IC50 values of 0.02 and 0.69 mumol/L, respectively, and exerted 100% UT-B inhibition at higher concentrations (Ran et al. 2016). Members of this family have been reported to have the AmtB fold (Ferrada and Superti-Furga 2022). A sensitive electro-chemiluminescence urea sensor for dynamic monitoring of urea transport in living cells has been described (Feng et al. 2023).

Urea transporters (UTs) include two UT subfamilies, UT-A and UT-B. The UT-A subfamily includes six members, UT-A1 to UT-A6, which are mainly expressed in kidney. The UT-B subfamily has only one member, UT-B1, that has a wide distribution in the body. UTs play important roles in urinary concentrations as determined by the phenotypic analysis of 6 UT selective knockout mouse models. UTs might be diuretic targets, and UT inhibitors might be developed as novel diuretics (Li and Yang 2018). UT-B1 is the Kidd (JK) blood group glycoprotein. The JKa/JKb antigenic polymorphism in human UT-B1 is due to an Asp280Asn substitution on the external loop separating TMSs 7 and 8, while the ABO blood group type is due to a glycan linked to Asn211 in the large, central, extracellular loop between TMSs 5 and 6 (Lucien et al., 2002).

Most of the UT proteins vary in size from 380-400 residues and exhibit 10 putative transmembrane helical spanners, but mammalian urea transporters such as UT-A1 of the rat are 920-930 residues long. They exhibit an internal duplication with a total of 20 TMSs (Minocha et al., 2003). This duplication is lacking in the other forms. Isoforms A2-A5 are splice variants of A1. B1 and B2 are of the same size as A2-A5. At least one of these proteins (UTB or UT3) can transport water as well as urea (Yang and Verkman, 2002). A channel-type mechanism is probable. UT1 and UT2 may be derived from a single gene by alternative splicing. A human protein (spQ15849) is 397 residues long, exhibits 10 putative TMSs and is internally duplicated.

Homologues of the mammalian UT family members have been identified in several bacteria. The gene encoding the Actinobacillus pleuropneumoniae homologue, Utp, is in the urea utilization gene cluster which also encodes a Ni2+-ABC transporter and urease (Bosse et al., 2001). Utp is 300 aas long and has ten putative TMSs. The first 129 residues of this bacterial protein are homologous to residues 55-187 and 220-349 of the frog protein, thus demonstrating the presence of a putative 5 TMS repeat element.

Urea is highly concentrated in the mammalian kidney to produce the osmotic gradient necessary for water re-absorption. Free diffusion of urea across cell membranes is slow owing to its high polarity, and specialized urea transporters have evolved to achieve rapid and selective urea permeation. Levin et al. (2009) presented a 2.3 A structure of a functional urea transporter from the bacterium Desulfovibrio vulgaris. The transporter is a homotrimer, and each subunit contains a continuous membrane-spanning pore formed by the two homologous halves of the protein. The pore contains a constricted selectivity filter that can accommodate several dehydrated urea molecules in single file. Backbone and side-chain oxygen atoms provide continuous coordination of urea as it progresses through the filter, and well-placed alpha-helix dipoles provide further compensation for dehydration energy. Thus, the urea transporter operates by a channel-like mechanism. The structure reveals the physical and chemical basis of urea selectivity (Levin et al., 2009).

Urea transporters (UTs) play an important role in urine concentration. UT-knockout mice exhibit a urea-selective urine-concentrating defect, without affecting electrolyte balance, suggesting that UT-B inhibitors have the potential to be developed as novel diuretics. Li et al. 2019 characterized the thienopyridine, 5-ethyl-2-methyl-3-amino-6-methylthieno[2,3-b]pyridine-2,5-dicarboxylate (CB-20) with UT inhibitory activity as a diuretic, inhibiting both UTB and UTA1. CB-20 exhibited good absorption and rapid clearance. (Li et al. 2019). Mammalian UTs are members of the Kidd blood group family (PMID 40198053). The Kidd blood group system consists of three antigens present on RBCs—Jka, Jkb, and Jk3. These antigens are not found on granulocytes, lymphocytes, monocytes, and platelets. Similar to other Kidd antigens, Kidd antigens are resistant to ficin, papain, trypsin, chymotrypsin, and pronase.

Elevin cryo-EM structures of four UT members in resting states, urea transport states, or inactive states bound with synthetic competitive, uncompetitive or noncompetitive inhibitor have been described (Huang et al. 2024). The results indicated that the binding of urea via a conserved urea recognition motif (URM) and urea transport via H-bond transfer along the QPb-T5b-T5a-QPa motif among different UT members. Distinct binding modes of the competitive inhibitors 25a and ATB3, the uncompetitive inhibitor CF11 and the noncompetitive inhibitor HQA2 provide different mechanisms for blocking urea transport and achieving selectivity through L-P pocket, UCBP region and SCG pocket, respectively. In summary, this study allows structural understanding of urea transport via UTs but also affords a structural landscape of hUT-A2 inhibition by competitive, uncompetitive and noncompetitive inhibitors, which may facilitate developing selective human UT-A inhibitors as a new class of salt-sparing diuretics (Huang et al. 2024).